Reaction: ubiquinone-8 + sn-glycerol 3-phosphate = ubiquinol-8 + dihydroxyacetone phosphate
Mass and charge balanced.
Compounds:
- ubiquinone-8 (MNXM1368798; chebi:61683), C49H74O4, charge 0, SMILES COC1=C(OC)C(=O)C(C/C=C(\C)CC/C=C(\C)CC/C=C(\C)CC/C=C(\C)CC/C=C(\C)CC/C=C(\C)CC/C=C(\C)CCC=C(C)C)=C(C)C1=O
- sn-glycerol 3-phosphate (MNXM66; chebi:57597), C3H7O6P, charge -2, SMILES O=P([O-])([O-])OC[C@H](O)CO
- ubiquinol-8 (MNXM191; chebi:61682), C49H76O4, charge 0, SMILES COC1=C(O)C(C)=C(C/C=C(\C)CC/C=C(\C)CC/C=C(\C)CC/C=C(\C)CC/C=C(\C)CC/C=C(\C)CC/C=C(\C)CCC=C(C)C)C(O)=C1OC
- dihydroxyacetone phosphate (MNXM77; chebi:57642), C3H5O6P, charge -2, SMILES O=C(CO)COP(=O)([O-])[O-]

The same reaction in each source database:
- BiGG: Dihydroxyacetone phosphate + Ubiquinol-8 = Glycerol 3-phosphate + Ubiquinone-8
- MetaCyc: sn-glycerol 3-phosphate + ubiquinone-8 => ubiquinol-8 + glycerone phosphate
- Rhea: ubiquinone-8 + sn-glycerol 3-phosphate = ubiquinol-8 + dihydroxyacetone phosphate
- ModelSEED: Glycerol-3-phosphate + Ubiquinone-8 = Glycerone-phosphate + Ubiquinol-8
- ModelSEED: Glycerol-3-phosphate + Ubiquinone-8 = Glycerone-phosphate + ubiquinol(8)
- VMH: Ubiquinone-8 + Glycerol 3-phosphate => Dihydroxyacetone phosphate + Ubiquinol-8

Names: Glycerol-3-phosphate dehydrogenase (ubiquinone-8); sn-glycerol 3-phosphate:ubiquinone-8 oxidoreductase; DL-glycerol 3-phosphate oxidase (misleading); FAD-GPDH; FAD-dependent glycerol-3-phosphate dehydrogenase; FAD-dependent sn-glycerol-3-phosphate dehydrogenase; FAD-linked L-glycerol-3-phosphate dehydrogenase; FAD-linked glycerol 3-phosphate dehydrogenase; GLYC3PDEHYDROG-RXN.c; Glycerol-3-phosphate dehydrogenase; L-3-glycerophosphate-ubiquinone oxidoreductase; L-glycerol-3-phosphate dehydrogenase (ambiguous); L-glycerophosphate dehydrogenase; NAD+-independent glycerol phosphate dehydrogenase; alpha-glycerophosphate dehydrogenase; alpha-glycerophosphate dehydrogenase (acceptor); anaerobic glycerol-3-phosphate dehydrogenase; flavin-linked glycerol-3-phosphate dehydrogenase; flavoprotein-linked L-glycerol 3-phosphate dehydrogenase; glycerol 3-phosphate cytochrome c reductase (misleading); glycerol phosphate dehydrogenase; glycerol phosphate dehydrogenase (FAD); glycerol phosphate dehydrogenase (acceptor); glycerol-3-phosphate CoQ reductase; glycerol-3-phosphate dehydrogenase; glycerol-3-phosphate dehydrogenase (flavin-linked); glycerol-3-phosphate dehydrogenase (ubiquinone-8); glycerol-3-phosphate:CoQ reductase; glycerophosphate dehydrogenase; mGPD; pyridine nucleotide-independent L-glycerol 3-phosphate dehydrogenase; sn-glycerol 3-phosphate oxidase (misleading); sn-glycerol 3-phosphate:quinone oxidoreductase; sn-glycerol 3-phosphate:ubiquinone oxidoreductase; sn-glycerol-3-phosphate dehydrogenase; sn-glycerol-3-phosphate:(acceptor) 2-oxidoreductase; sn-glycerol-3-phosphate:acceptor 2-oxidoreductase; RXN0-5260.m.metaexp.CPD-9956_UBIQUINONE-8; GLYC3PDEHYDROG-RXN.d; RXN0-5258.p.metaexp.CPD-9956_UBIQUINONE-8
EC numbers: 1.1.5.3 (glycerol-3-phosphate dehydrogenase); 1.1.99.5 (Transferred entry: 1.1.5.3)
Source identifiers: BiGG G3PD5, MetaCyc GLYC3PDEHYDROG-RXN, Rhea 28751, ModelSEED rxn08556, ModelSEED rxn26238, ModelSEED rxn27896, ModelSEED rxn37442, ModelSEED rxn37634, ModelSEED rxn37639, ModelSEED rxn37803, VMH G3PD5, VMH SNG3POR
MetaNetX MNXR99880
